Curated chemical-gene interactions, Comparative Toxicogenomics Database
Organism: Rattus norvegicus

The compound results in increased expression of mRNA:
- Slc1a2 (PMID 24469401)

Interactions in context:
- the compound inhibits the reaction [Dexamethasone results in decreased acetylation of BDNF exon] (PMID 31518422)
- the compound inhibits the reaction [Dexamethasone results in decreased expression of BDNF mRNA] (PMID 31518422)
- the compound inhibits the reaction [Dexamethasone results in decreased expression of HDAC2 protein] (PMID 31518422)
- the compound inhibits the reaction [Manganese results in decreased expression of SLC1A2 mRNA] (PMID 24469401)

Compound: romidepsin (MeSH C087123)
